Automatic matches of the figure's words to Homo sapiens gene names (unchecked): GHSR, NPY, AGRP, BDNF, NTRK2, LEPR, SIM1, CPE, SH2B1

Caption: The leptin-melanocortin pathway and its interactions with the NPY–AgRP neuroendocrine system. A huge population of neurons in the arcuate nucleus produce pro-opiomelanocortin (POMC), which is then cleaved into melanocortins by PCSK1, CPE, and SRC-1 upon leptin and its receptor (LEPR) binding. SH2B1 is a crucial adaptor protein involved in the leptin-LEPR pathway. The various MSH isoforms bind MC4Rs, which are highly expressed by MC4 neurons in the paraventricular nucleus of the hypothalamus, resulting in multiple gene expressions that promote satiety and decreased food intake. The stimulation of NYP/AgRP neurons by ghrelin, BDNF, and their own receptors results in a massive production of both NPY and AgRP. Their main goal is to antagonize MSH from binding with MC4Rs to increase hunger and improve food intake. Leptin also inhibits NPY–AgRP neurons and their suppression of POMC neurons via GABAergic systems. POMC = pro-opiomelanocortin; PCSK1 = proprotein convertase subtilisin/kexin type 1; CPE = carboxypeptidase E; SRC-1= steroid receptor coactivator 1; LEPR = leptin receptor; SH2B1 = SH2B adapter protein 1; MSH = melanocyte-stimulating hormones; MC4R = melanocortin receptor type 4; NPY = neuropeptide Y; AgRP = agouti-related protein; GABA = γ-aminobutyric acid.
Paper: Neuroendocrine Effects on the Risk of Metabolic Syndrome in Children. Giovanna Scorrano, et al. Metabolites. 2023 Jul;13(7):810. PMC10383317, F3
Pathway figure: Neuroendocrine Effects on the Risk of Metabolic Syndrome in Children
